(25R)-26-oxocholest-4-en-3-one (cpd35252) in ModelSEED biochemistry

formula C27H42O2, charge 0, mass 398.628; SMILES C[C@H](CCC[C@@H](C)C=O)[C@H]1CC[C@H]2[C@@H]3CC=C4CC(=O)CC[C@]4(C)[C@H]3CC[C@]12C; InChIKey TUHCYBMGKHACNG-LUZKGJLSSA-N

Synonyms: (25R)-3-oxocholest-4-en-26-al; cholest-4-en-26-al-3-one

MetaCyc CPD-19068; ChEBI 83862

Formed in:
- O2 + 2 H+ + 2 Reduced-ferredoxins + (25R)-26-hydroxycholest-4-en-3-one <=> 2 H2O + 2 Oxidized-ferredoxins + (25R)-26-oxocholest-4-en-3-one (rxn46522)
- O2 + 2 H+ + (25R)-26-hydroxycholest-4-en-3-one + 2 reduced [2Fe-2S]-[ferredoxin] <=> 2 H2O + (25R)-26-oxocholest-4-en-3-one + 2 oxidized [2Fe-2S]-[ferredoxin] (rxn51825)
- Acceptor + (25R)-26-hydroxycholest-4-en-3-one <=> Donor-H2 + (25R)-26-oxocholest-4-en-3-one (rxn60042)
Consumed in:
- O2 + H+ + 2 Reduced-ferredoxins + (25R)-26-oxocholest-4-en-3-one <=> H2O + 2 Oxidized-ferredoxins + (25R)-3-oxo-4-cholesten-26-oate (rxn45394)
- O2 + H+ + (25R)-26-oxocholest-4-en-3-one + 2 reduced [2Fe-2S]-[ferredoxin] <=> H2O + (25R)-3-oxo-4-cholesten-26-oate + 2 oxidized [2Fe-2S]-[ferredoxin] (rxn51826)
- H2O + NAD + (25R)-26-oxocholest-4-en-3-one => NADH + 2 H+ + (25R)-3-oxo-4-cholesten-26-oate (rxn57095)